Organism: Yersinia pseudotuberculosis serotype O:1b (strain IP 31758)

Sub-pathway: D-fructose 6-phosphate from N-acetylneuraminate
Step 2 of 5: N-acetylmannosamine kinase, gene nanK (YpsIP31758_1295), UniProt A7FG96, EC 2.7.1.60
  an N-acyl-D-mannosamine + ATP = an N-acyl-D-mannosamine 6-phosphate + ADP + H(+) [RHEA:23832]
  Evidence for the pathway: by sequence model
Step 3 of 5: N-acetylmannosamine-6-phosphate 2-epimerase, gene nanE (YpsIP31758_1294), UniProt A7FG95, EC 5.1.3.9
  an N-acyl-D-mannosamine 6-phosphate => an N-acyl-D-glucosamine 6-phosphate [RHEA:23932]
  aldehydo-N-acetyl-D-mannosamine 6-phosphate => N-acetyl-D-glucosamine 6-phosphate [RHEA:25257]
  Function: Epimerase involved in the degradation of sialic acid. Converts N-acetylmannosamine-6-phosphate (ManNAc-6-P) to N-acetylglucosamine-6-phosphate (GlcNAc-6-P).
  Evidence for the pathway: by sequence model
Step 5 of 5: Glucosamine-6-phosphate deaminase, gene nagB (YpsIP31758_2909), UniProt A7FKU3, EC 3.5.99.6
  alpha-D-glucosamine 6-phosphate + H2O = beta-D-fructose 6-phosphate + NH4(+) [RHEA:12172]
  Regulation: Allosterically activated by N-acetylglucosamine 6-phosphate (GlcNAc6P).
  Evidence for the pathway: by sequence model

Pathway: N-acetylneuraminate degradation (amino-sugar metabolism) in Yersinia pseudotuberculosis serotype O:1b (strain IP 31758).
